Curated chemical-gene interactions, Comparative Toxicogenomics Database
Organism: Xenopus laevis

Interactions in context:
- the compound inhibits the reaction [[6-fluorotestosterone co-treated with Norgestrel] binds to and results in increased activity of AR.L protein] (PMID 33049310)
- the compound binds to and results in increased activity of ESR1.L protein (PMID 33049310)
- the compound binds to and results in increased activity of ESR2.L protein (PMID 33049310)

Compound: Fenitrothion (MeSH D005278)
